superpathway of nicotinate degradation

Organisms with evidence: Pseudomonas putida KT2440, Eubacterium barkeri, Alcaligenes faecalis, Pseudomonas putida S16, Brucella rhizosphaerae SJY1
Source: MetaCyc
The source copy stores no step order; order and directions below are inferred from shared metabolites.

Identifier: PWY-5062
Pathway class: Aromatic Compound Degradation
Sub-pathways: nicotinate degradation II; nicotinate degradation III; nicotinate degradation I
Expected taxonomic range: Bacteria

Reaction steps:
1. nicotinate + H2O + an oxidized unknown electron carrier => 6-hydroxynicotinate + a reduced unknown electron carrier (EC 1.17.99.-; RXN-11353)
   enzyme: nicotinate dehydrogenase, gene not recorded; cofactors: Mo2+, FAD; inhibited by o-phenanthroline, 2,2'-dipyridyl, atabrine, cyanate
2. nicotinate + H2O + 2 oxidized cytochrome => 6-hydroxynicotinate + 2 reduced cytochrome + 2 H+ (EC 1.17.2.1; NICOTINATE-DEHYDROGENASE-RXN)
   enzyme: nicotinate dehydrogenase [Pseudomonas putida], encoded by nicB (PP_3948) + nicA (PP_3947); cofactors: a [2Fe-2S] iron-sulfur cluster, cytidylyl molybdenum cofactor, a c-type cytochrome
   enzyme: nicotinate dehydrogenase, gene not recorded (protein nicotinate dehydrogenase (cytochrome)); inhibited by Ag+, N-ethylmaleimide, p-chloromercuribenzoate, Cu2+, Hg2+
3. nicotinate + H2O + NADP+ => 6-hydroxynicotinate + NADPH + H+ (EC 1.17.1.5; RXN-7637)
   enzyme: nicotinate hydroxylase [Eubacterium barkeri], encoded by ndhL (Q0QLF2) + ndhM (Q0QLF1) + ndhF (Q0QLF4) + ndhS (Q0QLF3); cofactors: Se-Mo-molybdopterin cytosine dinucleotide, Fe2+, FAD
4. 6-hydroxynicotinate + 2 reduced ferredoxin [iron-sulfur] cluster + 2 H+ => 6-oxo-1,4,5,6-tetrahydronicotinate + 2 oxidized ferredoxin [iron-sulfur] cluster (EC 1.3.7.1; 6-HYDROXYNICOTINATE-REDUCTASE-RXN)
   enzyme: 6-hydroxynicotinate reductase [Eubacterium barkeri], encoded by hnr (Q0QLF7); inhibited by o-phenanthroline, 2,2'-dipyridyl
   follows step 1, 2
5. 6-oxo-1,4,5,6-tetrahydronicotinate + 2 H2O => (S)-2-formylglutarate + ammonium (EC 3.5.2.18; 3.5.2.18-RXN)
   enzyme: enamidase [Eubacterium barkeri], encoded by ena (Q0QLE9); cofactors: Fe2+, Zn2+
6. (S)-2-formylglutarate + NADH + H+ => (S)-2-hydroxymethylglutarate + NAD+ (EC 1.1.1.291; 1.1.1.291-RXN)
   enzyme: 2-(hydroxymethyl)glutarate dehydrogenase [Eubacterium barkeri], encoded by hgd (Q0QLF5)
7. (S)-2-hydroxymethylglutarate => 2-methyleneglutarate + H2O (RXN-7640)
   no enzyme is linked to this step in the database
8. 2-methyleneglutarate => (R)-3-methylitaconate (EC 5.4.99.4; 2-METHYLENEGLUTARATE-MUTASE-RXN)
   enzyme: 2-methyleneglutarate mutase [Eubacterium barkeri], encoded by mgm (Q59268); cofactors: adenosylcobalamin; inhibited by (S)-malate (competitive), mesaconate (competitive), succinate (competitive), itaconate (competitive), iodoacetamide, (E)-glutaconate (noncompetitive), citrate (noncompetitive)
9. (R)-3-methylitaconate => dimethylmaleate (EC 5.3.3.6; METHYLITACONATE-DELTA-ISOMERASE-RXN)
   enzyme: 3-methylitaconate Δ-isomerase [Eubacterium barkeri], encoded by mii (Q0QLE6); inhibited by glutathione disulfide, iodoacetate, iodoacetamide, p-chloromercuriphenylsulfonate
10. dimethylmaleate + H2O <=> (2R,3S)-2,3-dimethylmalate (EC 4.2.1.85; DIMETHYLMALEATE-HYDRATASE-RXN)
   enzyme: dimethylmaleate hydratase [Eubacterium barkeri], encoded by dmdA (Q0QLE2) + dmdB (Q0QLE1); cofactors: Fe2+; inhibited by N-ethylmaleimide, 5,5'-dithio-bis-2-nitrobenzoate
11. (2R,3S)-2,3-dimethylmalate => propanoate + pyruvate (EC 4.1.3.32; 23-DIMETHYLMALATE-LYASE-RXN)
   enzyme: 2,3-dimethylmalate lyase [Eubacterium barkeri], encoded by dml (Q0QLE4); cofactors: Mg2+; inhibited by EDTA, iodoacetate, cystamine, propionic anhydride
12. 6-hydroxynicotinate + NADH + 2 H+ + oxygen => 2,5-dihydroxypyridine + NAD+ + CO2 + H2O (EC 1.14.13.114; RXN-7573)
   enzyme: 6-hydroxynicotinate 3-monooxygenase [Pseudomonas putida], encoded by nicC (PP_3944); cofactors: FAD
   enzyme: 6-hydroxynicotinate 3-monooxygenase, gene not recorded; cofactors: FAD; inhibited by silver sulfate(aq), Cu2+, 5,5'-dithio-bis-2-nitrobenzoate, p-chloromercuribenzoate, Hg2+, nicotinate (competitive)
   follows step 1, 2, 3
13. 2,5-dihydroxypyridine + oxygen => H+ + N-formylmaleamate (EC 1.13.11.9; 1.13.11.9-RXN)
   enzyme: 2,5-dihydroxypyridine dioxygenase [Pseudomonas putida], encoded by nicX (PP_3945); cofactors: Fe2+
   enzyme: 2,5-dihydroxypyridine dioxygenase, gene not recorded (protein 2,5-dihydroxypyridine oxygenase subunit); activated by Fe2+; inhibited by N-ethylmaleimide, p-chloromercuribenzoate, cyanate, 2,2'-dipyridyl, hydrogen peroxide, o-phenanthroline, EDTA
   enzyme: 2,5-dihydroxypyridine 5,6-dioxygenase [Alcaligenes faecalis], encoded by picD (A0A1X9WE54); cofactors: Fe2+
   enzyme: 2,5-dihydroxypyridine dioxygenase [Pseudomonas putida], encoded by nicX (F8G0M1); activated by Fe2+
   enzyme: 2,5-dihydroxypyridine dioxygenase [Brucella rhizosphaerae SJY1], encoded by vppE (A0A075XFI4); cofactors: Fe2+
14. N-formylmaleamate + H2O => H+ + maleamate + formate (EC 3.5.1.106; RXN-11318)
   enzyme: N-formylmaleamate deformylase [Pseudomonas putida], encoded by nicD (PP_3943), nicD (F8G0M2)
   enzyme: N-formylmaleamate deformylase [Brucella rhizosphaerae SJY1], encoded by vppF (A0A075XAI2)
   enzyme: N-formylmaleamate deformylase [Alcaligenes faecalis], encoded by picE (A0A1X9WE55)
15. 6-hydroxynicotinate + H2O + oxygen => 2,6-dihydroxynicotinate + hydrogen peroxide (EC 1.17.3.3; RXN-7585)
   enzyme: 6-hydroxynicotinate dehydrogenase, gene not recorded; cofactors: Mo2+, FAD; inhibited by cyanate, o-phenanthroline, 2,2'-dipyridyl, atabrine
   follows step 1, 2, 3
16. 2,6-dihydroxynicotinate + oxygen + H2O => H+ + maleamate + formate + CO2 (RXN-7586)
   no enzyme is linked to this step in the database
17. maleamate + H2O => maleate + ammonium (EC 3.5.1.107; RXN-646)
   enzyme: maleamate amidohydrolase [Brucella rhizosphaerae SJY1], encoded by vppG (A0A075X9G2)
   enzyme: maleamate amidohydrolase [Pseudomonas putida], encoded by nicF (F8G0M0), nicF (PP_3941)
   enzyme: maleamate amidohydrolase [Alcaligenes faecalis], encoded by picF (A0A1X9WE57)
   follows step 14
18. maleate <=> fumarate (EC 5.2.1.1; MALEATE-ISOMERASE-RXN)
   enzyme: maleate isomerase [Brucella rhizosphaerae SJY1], encoded by vppH (A0A075X8S7)
   enzyme: maleate isomerase [Pseudomonas putida], encoded by maiA (F8G0M3)
   enzyme: maleate cis-trans isomerase [Pseudomonas putida], encoded by nicE (PP_3942)
   enzyme: maleate isomerase [Alcaligenes faecalis], encoded by picG (O24766)
   enzyme: maleate cis-trans isomerase, encoded by maiA (C3K9X5); inhibited by deoxycholate, bromoacetate

Genes (28): nicB, nicA, ndhL, ndhM, ndhF, ndhS, hnr, ena, hgd, mgm, mii, dmdA, dmdB, dml, nicC, nicX, picD, vppE, nicD, vppF, picE, vppG, nicF, picF, vppH, maiA, nicE, picG
